Enzyme: Transferred to 1.14.20.13
EC 1.14.11.14
Class: Oxidoreductases > Acting on paired donors, with incorporation or reduction of molecular oxygen > With 2-oxoglutarate as one donor, and incorporation of one atom of oxygen into each donor

## Comment
* Transferred entry: 6beta-hydroxyhyoscyamine epoxidase. Now EC 1.14.20.13, 6beta-hydroxyhyoscyamine epoxidase

## History
* EC 1.14.11.14 created 1992, deleted 2018
